A KEGG ortholog group

The ortholog described above: Peduoviridae DNA primase
KEGG ortholog K27332
